Diazinon
Lucilia cuprina, Comparative Toxicogenomics Database, MeSH D003976

Interactions in context:
- ALPHA-EST7 protein affects the susceptibility to Diazinon (PMID 10692012)
- ALPHA-EST7 protein mutant form results in decreased susceptibility to Diazinon (PMID 10692012)
- ROP-1 gene mutant form results in decreased susceptibility to Diazinon (PMID 10021773)
